Lignin biosynthetic pathway
Mutant Transcriptome Sequencing Provides Insights into Pod Development in Peanut (Arachis hypogaea L.). Liyun Wan, et al. Front Plant Sci. 2017;8:1900. PMC5684126, F8

Lignin biosynthetic pathway. During early development, the hull of the pw mutant accumulates lignin earlier than that of the WT. PAL, phenylalanine ammonia lyase; C4H, cinnamate 4-hydroxylase; 4CL, 4-coumarate:CoA ligase; CCR, cinnamoyl-CoA reductase; CAD, cinnamyl alcohol dehydrogenase; C3H, 4-coumarate 3-hydroxylase; HCT, hydroxycinnamoyl-CoA:shikimate/quinate hydroxycinnamoyl transferase; CCoAOMT, caffeoyl-CoA 3-O-methyltransferase; COMT, caffeic acid O-methyltransferase; F5H, ferulate-5-hydroxylase. Gene expression was scaled using the Z-score of FPKM (mean value of three biological replicates) in the heatmap. For each heatmap, the key is located at right side with FPKM values increasing from blue to red.
